MNXR176766: RXN-3122.c

Reaction: 6-O-(indol-3-ylacetyl)-beta-D-glucose = 1-O-(indol-3-ylacetyl)-beta-D-glucose
Mass and charge balanced.
Compounds:
- 6-O-(indol-3-ylacetyl)-beta-D-glucose (MNXM11879; metacycM:INDOLE-3-ACETYL-BETA-6-D-GLUCOSE), C16H19NO7, charge 0, SMILES O=C(CC1=CNC2=C1C=CC=C2)OC[C@H]1O[C@@H](O)[C@H](O)[C@@H](O)[C@@H]1O
- 1-O-(indol-3-ylacetyl)-beta-D-glucose (MNXM1879; chebi:17990), C16H19NO7, charge 0, SMILES O=C(CC1=CNC2=CC=CC=C12)O[C@@H]1O[C@H](CO)[C@@H](O)[C@H](O)[C@H]1O

The same reaction in each source database:
- ModelSEED rxn23834 (RXN-3122.c): Indole-3-acetyl-beta-1-D-glucose = 6-O-indol-3-ylacetyl-beta-D-glucose
